Target: KANK4
Organism: Homo sapiens
Identifier: Q5T7N3
Protein name: KN motif and ankyrin repeat domain-containing protein 4

Regulation collected from pathway and interaction resources:
- AR (Androgen receptor) regulates transcription of KANK4 [HTRIdb; PMID 20610535]
- TRIM28 (Transcription intermediary factor 1-beta) regulates transcription of KANK4 [PAZAR; PMID 17542650]

Intercellular roles and location: intracellular